Drug: Letaxaban (USAN/INN)
KEGG drug D09923

## Properties
  Formula: C22H26ClN3O5S
  Exact mass: 479.1282
  Mol weight: 479.9769

## Efficacy
  Anticoagulant, Factor Xa inhibitor

## Targets
  F10

## Pathways of the targets
  Complement and coagulation cascades (hsa04610)

## Class
  Cardiovascular agent
  DG01662  Factor Xa inhibitor
  DG01950  Antithrombotic agent
  DG01662  Factor Xa inhibitor

## Classification
  Target-based classification of drugs > Enzymes > Hydrolases (EC3) > Serine peptidases > F10

## Cross-references
  CAS: 870262-90-1
  PubChem: 135626660
  ChEMBL: CHEMBL1095032
  PDB-CCD: 443[PDBj]
  LigandBox: D09923
